SRC1 (SGD:S000004497)
Organism: Saccharomyces cerevisiae S288C
Type: Gene Ontology causal activity model

Annotated activities:
- SRC1 acts in mitotic sister chromatid segregation [PMID 11754482]
- SRC1 acts in maintenance of rDNA [PMID 18997772]
- SRC1 acts in establishment of mitotic sister chromatid cohesion [PMID 11754482]
- SRC1 has no recorded molecular function [GO_REF:0000015]
Other statements:
- SRC1 (located in nuclear envelope) [PMID 16929305]
- SRC1 (located in nuclear periphery) [PMID 26928762]